Network: Escherichia NleD to TNF-p38 signaling pathway
KEGG network element N00931, Homo sapiens
Type: Pathogen

## Definition
NleD -| MAPK14

## Steps
1) NleD (nleD) inhibits MAPK14.

## Perturbants
* K23656 (NleD)  nleD; T3SS secreted effector NleD

## Genes
* MAPK14; mitogen-activated protein kinase 14 (GeneID 1432)

## Network maps
* TNF signaling (nt06516)
* Pathogenic Escherichia coli (nt06180)

## Pathways
* Pathogenic Escherichia coli infection (hsa05130)

## Diseases
* Enterohemorrhagic Escherichia coli (EHEC) infection (H00277)
* Enteropathogenic Escherichia coli (EPEC) infection (H00278)

## References
* Baruch K et al. Metalloprotease type III effectors that specifically cleave JNK and NF-kappaB. EMBO J 30:221-31 (2011) PMID:21113130
